erysolin
Mus musculus, Comparative Toxicogenomics Database, MeSH C073538

Erysolin results in increased activity of promoter:
- Gsta3 (PMID 19232536)

Effects on cell and tissue processes:
- erysolin inhibits the reaction [INS protein results in increased establishment of protein localization to plasma membrane], in 3T3-L1 Cells (PMID 30591588)
- erysolin inhibits the reaction [[INS protein results in increased establishment of protein localization to plasma membrane] which affects the localization of SLC2A4 protein], in 3T3-L1 Cells (PMID 30591588)
